Organism: Caenorhabditis elegans
Source: UbiBrowser, known E3 ligase substrates

Substrates (1):
- cyb3: PMID 31588029

E3 family: Other
E3 ubiquitin ligase: mat2
